acetaldehyde dehydrogenase (acetylating)
KEGG ortholog K00132
EC: 1.2.1.10

[Reactions catalysed]
Acetaldehyde + CoA + NAD+ <=> Acetyl-CoA + NADH + H+ (R00228)
Butanal + CoA + NAD+ <=> Butanoyl-CoA + NADH + H+ (R01172)

[Pathways]
Pyruvate metabolism (map00620)
Butanoate metabolism (map00650)
Metabolic pathways (map01100)
Microbial metabolism in diverse environments (map01120)

[Functional classification]
Enzymes > 1. Oxidoreductases > 1.2  Acting on the aldehyde or oxo group of donors > 1.2.1  With NAD+ or NADP+ as acceptor > 1.2.1.10  acetaldehyde dehydrogenase (acetylating)

[Cross-references]
GO: 0008774

[References]
Smith LT and Kaplan NO. Purification, properties, and kinetic mechanism of coenzyme A-linked aldehyde dehydrogenase from Clostridium kluyveri. Arch Biochem Biophys 203:663-75 (1980) PMID:7458347
Seedorf H et al. The genome of Clostridium kluyveri, a strict anaerobe with unique metabolic features. Proc Natl Acad Sci U S A 105:2128-33 (2008) PMID:18218779
